GLIS2-AS1 (Homo sapiens): relations recorded in Comparative Toxicogenomics Database

GLIS2-AS1 is affected by 17beta-estradiol [PMID 31614463].